Schematic view of the orchestration of innate immune cells for NK cell-mediated tumor killing
Recognition of tumor cells by Dectin-1 orchestrates innate immune cells for anti-tumor responses. Shiho Chiba, et al. eLife. 2014;3:e04177. PMC4161974, Figure 6

Dectin-1 expressed by DCs and macrophages recognizes N-glycan structures on tumor cells and signals to activate IRF5 pathway and other pathways, thereby activating NK cells. Thus, NK cells require tumor recognition and signaling by these innate immune cells for their effective tumoricidal action. Although INAM is depicted here, the DC-mediated activation of NK cells would involve other molecules and this Dectin-1-IRF5-INAM pathway may represent only a part of the entire picture. It remains to be further characterized as to whether and how this and/or other effector ligands induced by Dectin-1 signaling contribute to NK activation in full. It is possible that DCs/macrophages are secondarily activated by yet unknown factors from NK cells (see dashed arrow).DOI: http://dx.doi.org/10.7554/eLife.04177.034

Text mining of the figure suggests these Homo sapiens genes: CLEC7A, CALHM6, IRF5
